Pathway figure: The ubiquitylation of glycoprotein (GP) VI signalling pathway
Paper: Human Platelet Protein Ubiquitylation and Changes following GPVI Activation. Amanda J. Unsworth, et al. Thromb Haemost. 2019 Jan;119(1):104-116. PMC6327716, F6
Possible Homo sapiens genes, matched automatically to the figure's text: BTK, SYK, FYN, PLCG2, LYN, SRC
Possible Mus musculus genes, matched automatically to the figure's text: Btk, Syk, Fyn, Plcg2, Lyn, Src

Caption: Schematic of the ubiquitylation of glycoprotein (GP) VI signalling pathway. The major players in the GPVI signalling pathway and their ubiquitylation status before and after stimulation.
